# Thiol:disulfide interchange protein DsbE (dsbE, b2195, UniProt P0AA86)

Organism: Escherichia coli K-12 MG1655
General function: cytochrome complex assembly
Specific function: Involved in disulfide bond formation. Catalyzes a late, reductive step in the assembly of periplasmic c-type cytochromes, probably the reduction of disulfide bonds of the apocytochrome c to allow covalent linkage with the heme. Possible subunit of a heme lyase. DsbE is maintained in a reduced state by DsbD.

## Gene Ontology
Function: cell redox homeostasis; cytochrome complex assembly; disulfide oxidoreductase activity; integral component of membrane; outer membrane-bounded periplasmic space; plasma membrane